iron(II)-ascorbic acid complex
Homo sapiens, Comparative Toxicogenomics Database, MeSH C051140

Iron(II)-ascorbic acid complex results in decreased expression of mRNA:
- ABCA1, NR1H2, NR1H3, PPARA, PPARG (PMID 17070507)

Iron(II)-ascorbic acid complex results in decreased expression of protein:
- APOA1, APOA4, APOB (PMID 10898742)
- ABCA1, CD36 (PMID 17070507)

Iron(II)-ascorbic acid complex results in increased expression of mRNA:
- FTH1, HSPA1A, MT2A, SOD2 (PMID 19540330)

Iron(II)-ascorbic acid complex affects the localization of protein:
- CLDN4 (PMID 19540330)

Iron(II)-ascorbic acid complex results in increased activity of protein:
- HMGCR (PMID 10898742)

Iron(II)-ascorbic acid complex results in increased expression of protein:
- PON2 (PMID 17916643)

Interactions in context:
- 6-hydroxy-2,5,7,8-tetramethylchroman-2-carboxylic acid inhibits the reaction [iron(II)-ascorbic acid complex results in decreased expression of ABCA1 mRNA] (PMID 17070507)
- 6-hydroxy-2,5,7,8-tetramethylchroman-2-carboxylic acid inhibits the reaction [iron(II)-ascorbic acid complex results in decreased expression of ABCA1 protein] (PMID 17070507)
- [Butylated Hydroxytoluene co-treated with iron(II)-ascorbic acid complex] results in increased expression of ABCA1 protein (PMID 17070507)
- Butylated Hydroxytoluene inhibits the reaction [iron(II)-ascorbic acid complex results in decreased expression of ABCA1 mRNA] (PMID 17070507)
- Butylated Hydroxytoluene inhibits the reaction [iron(II)-ascorbic acid complex results in decreased expression of ABCA1 protein] (PMID 17070507)
- iron(II)-ascorbic acid complex promotes the reaction [Malondialdehyde results in increased expression of ABCA1 protein] (PMID 17070507)
- iron(II)-ascorbic acid complex promotes the reaction [Malondialdehyde results in increased expression of CD36 protein] (PMID 17070507)
- Butylated Hydroxytoluene inhibits the reaction [iron(II)-ascorbic acid complex results in decreased expression of NR1H2 mRNA] (PMID 17070507)
- Butylated Hydroxytoluene inhibits the reaction [iron(II)-ascorbic acid complex results in decreased expression of NR1H3 mRNA] (PMID 17070507)
- 6-hydroxy-2,5,7,8-tetramethylchroman-2-carboxylic acid inhibits the reaction [iron(II)-ascorbic acid complex results in increased expression of PON2 protein] (PMID 17916643)
- Acetylcysteine inhibits the reaction [iron(II)-ascorbic acid complex results in increased expression of PON2 protein] (PMID 17916643)
- Butylated Hydroxytoluene inhibits the reaction [iron(II)-ascorbic acid complex results in increased expression of PON2 protein] (PMID 17916643)
- Butylated Hydroxytoluene inhibits the reaction [iron(II)-ascorbic acid complex results in decreased expression of PPAR mRNA] (PMID 17070507)
- Butylated Hydroxytoluene inhibits the reaction [iron(II)-ascorbic acid complex results in decreased expression of PPARG mRNA] (PMID 17070507)
